RNF14: pathway-derived functional interactions
Reactome functional interaction network. Organism: Homo sapiens.

- RNF14 is acted on by [expression control] CTCF, ZNF263.